POU4F2: pathway-derived functional interactions
Reactome functional interaction network. Organism: Homo sapiens.

- POU4F2 acts on and is inhibited (-) by [activation, inhibition] POU4F1.
- POU4F2 is acted on by [expression control] CTBP2, REST.
- POU4F2 is functionally linked, without direction, to [same complex, same reaction, shared input] TP53.
- POU4F2 is functionally linked, without direction, to [same reaction] SP1.
- POU4F2 is inhibited by (-) [inhibition, same complex, shared input] ESR1.